L-arginine biosynthesis I (via L-ornithine)

Organism: Arabidopsis thaliana
Source: AraCyc 15.0

Steps:
1. 2 ATP + L-glutamine + hydrogencarbonate + H2O => 2 H+ + L-glutamate + 2 ADP + phosphate + carbamoyl phosphate (EC 6.3.5.5; CARBPSYN-RXN)
   enzyme: carbamoylphosphate synthase, encoded by AT1G29900.1 + AT3G27740.1; evidence: author statement, PMID 19555410
[L-ornithine biosynthesis I]
2. L-glutamate + acetyl-CoA => H+ + N-acetyl-L-glutamate + coenzyme A (EC 2.3.1.1; N-ACETYLTRANSFER-RXN)
   enzyme: amino-acid N-acetyltransferase, encoded by AT2G22910.1, AT5G67430.1, AT2G22905.1, AT2G37500.1, AT4G37670.2; evidence: computational
3. N-acetyl-L-glutamate + ATP => N-acetylglutamyl-phosphate + ADP (EC 2.7.2.8; ACETYLGLUTKIN-RXN)
   enzyme: acetylglutamate kinase, encoded by AT3G57560.1; evidence: computational, experimental, PMID 16377628
4. H+ + N-acetylglutamyl-phosphate + NADPH => N-acetyl-L-glutamate 5-semialdehyde + NADP+ + phosphate (EC 1.2.1.38; N-ACETYLGLUTPREDUCT-RXN)
   enzyme: N-acetylglutamylphosphate reductase, encoded by AT2G19940.2; evidence: computational
5. N-acetyl-L-glutamate 5-semialdehyde + L-glutamate => N-acetyl-L-ornithine + 2-oxoglutarate (EC 2.6.1.11; ACETYLORNTRANSAM-RXN)
   enzyme: acetylornithine transaminase, encoded by AT1G80600.1; evidence: computational
6. N-acetyl-L-ornithine + H2O => L-ornithine + acetate (EC 3.5.1.16; ACETYLORNDEACET-RXN)
   enzyme: acetylornithine deacetylase, encoded by AT4G17830.2; evidence: computational
7. L-ornithine + carbamoyl phosphate <=> H+ + L-citrulline + phosphate (EC 2.1.3.3; ORNCARBAMTRANSFER-RXN)
   enzyme: ornithine carbamoyltransferase, encoded by OTC (AT1G75330.1); evidence: experimental, PMID 10561504
   enzyme: ornithine carbamoyltransferase, gene not recorded; located in mitochondrion; evidence: experimental, PMID 15273293. Note: The glycine-dependent conversion of ornithine to citrulline was detected in highly purified Arabidopsis leaf mitochondria [PMID 15273292]. It was also found that the product citrulline was exported outside of mitochondria indicating of the presence of a mitochondrial citrulline transporter.
   follows step 1
8. L-aspartate + L-citrulline + ATP => H+ + L-arginino-succinate + diphosphate + AMP (EC 6.3.4.5; ARGSUCCINSYN-RXN)
   enzyme: argininosuccinate synthase, encoded by AT4G24830.1; evidence: computational
9. L-arginino-succinate => L-arginine + fumarate (EC 4.3.2.1; ARGSUCCINLYA-RXN)
   enzyme: argininosuccinate lyase, encoded by AT5G10920.1; evidence: computational
   enzyme: argininosuccinate lyase, gene not recorded; inhibited by L-arginino-succinate; Km fumarate 4500 µM; evidence: experimental, PMID 17651442

Genes (14): CARB, CARA, NAGS1, AT5G67430, AT2G22905, AT2G37500, NAGS2, NAGK, AT2G19940, WIN1, AT4G17830, OTC, AT4G24830, AT5G10920

Identifier: ARGSYN-PWY
Pathway class: L-arginine Biosynthesis
Sub-pathways: L-ornithine biosynthesis I
Linked pathways: L-glutamine -> L-glutamine biosynthesis I
Evidence: author statement
References: PMID 16122935

Summary:
General Background

Arginine biosynthesis is notable for its complexity and variability at the genetic level, and by its connection with several other pathways, such as pyrimidine and polyamine biosynthesis, and certain degradative pathways. The initial steps of the arginine biosynthetic pathways proceed via N-acetylated intermediates. The presumed reason for this is that the acetylation prevents the spontaneous cyclization of glutamate derivatives, which leads to proline biosynthesis, thus keeping the two pathways separate ([PMID 12633501] and references therein). 

At least three alternative arginine biosynthetic pathways have evolved in bacteria:

In the first pathway (L-arginine biosynthesis I (via L-ornithine)), which is not very common, the key intermediate N-acetyl-L-glutamate (NAG) is formed by the enzyme N-acetylglutamate synthase. A second key intermediate downstream, N-acetyl-L-ornithine, is hydrolyzed by the enzyme acetylornithine deacetylase, releasing acetate, and forming the arginine precursor L-ornithine.

In the second pathway (L-arginine biosynthesis II (acetyl cycle)), which is found in most of the prokaryotic and eukaryotic microbes investigated up to now, the two reactions mentioned above are linked: the acetyl group which is removed from N-acetyl-L-ornithine is recycled onto glutamate, regenerating N-acetyl-L-glutamate (NAG). This recycling is performed by the enzyme ornithine acetyltransferase / N-acetylglutamate synthase (OAT). This pathway is considered more evolved, since the overall reaction is energetically more favorable [PMID 3534538].

The third pathway (L-arginine biosynthesis III (via N-acetyl-L-citrulline)) is a variation found in several eubacteria. While in the two pathways mentioned above N-acetyl-L-ornithine is deacetylate to L-ornithine, which is subsequntly transcarbamylated to form L-citrulline, in this variant N-acetyl-L-ornithine is not deacetylated. Instead, it is transcarbamylated directly by the enzyme acetylornithine transcarbamylase, resulting in N-acetyl-L-citrulline. The enzyme acetylornithine deacetylase can accept N-acetyl-L-citrulline as a substrate, and deacetylates it into L-citrulline [PMID 16585758].

About This Pathway

The linear pathway of arginine biosynthesis has been found in the Enterobacteriaceae [PMID 3534538], the Vibrionaceae [PMID 10692366], the Gram-negative bacterium Myxococcus xanthus [PMID 9829957], and the archaeon Sulfolobus solfataricus. In this pathway glutamate is acetylated to N-acetyl-glutamate (NAG) by the enzyme NAG synthase, encoded by the argA gene. The acetyl donor for this reaction is acetyl-CoA. NAG is then converted in several enzymatic steps to N-acetyl-ornithine. The acetyl group is removed in the form of acetate by the enzyme acetylornithine deacetylase, encoded by the argE gene. Ornithine is then combined with carbamoyl phosphate to form citrulline, which is converted in two steps to L-arginine.
